Organism: Mus musculus

Receptors in cell-cell communication lists:
- [this ligand]: listed by CellChatDB v2, ConnectomeDB2025; PCDH signalling; cell-cell contact; PMID 35253643, 32694982, 25171406

Ligand: Pcdhgb7